Curated chemical-gene interactions, Comparative Toxicogenomics Database
Organism: Pimephales promelas

The compound results in increased expression of mRNA:
- HSP70, MT2 (PMID 23294298)

Compound: Mercury (MeSH D008628)
